Diagram of proposed model for the mechanism of PIP2signaling in cyclic mechanical strain that leads to cardiac myocyte hypertrophy
Phosphatidylinositol 4,5-bisphosphate regulates CapZβ1 and actin dynamics in response to mechanical strain. Jieli Li, et al. Am J Physiol Heart Circ Physiol. 2013 Dec 1;305(11):H1614-H1623. PMC3882466, F9

Diagram of proposed model for the mechanism of PIP2signaling in cyclic mechanical strain that leads to cardiac myocyte hypertrophy. Left: in unstrained spontaneously beating NRVMs, the production of PIP2 is at a basal level and the RhoA/ROCK pathway is minimally activated. Right: cyclic mechanical strain of NRVM activates the RhoA/ROCK pathway via focal adhesion kinase (FAK). RhoA/ROCK activates phosphatidylinositol 4-phosphate 5-kinase (PIP5K), which phosphorylates phosphatidylinositol 4-phosphate [PI(4)P] to produce PIP2 and increases the PIP2 level. Some of the increased PIP2 colocalizes with α-actinin in the Z disc. More PIP2 binds to CapZ, resulting in an increase in the kinetics of CapZ and also increase in the kinetics of actin. This suggests that after many hours of cyclic strain a possible mechanism for cell hypertrophy is the accumulation of thin filament assembly triggered partially by the increased PIP2 level and its binding to CapZ.

Text mining of the figure suggests these Homo sapiens genes: RHOA, PTK2, ROCK2, ROCK1, PIKFYVE, CAPZA2
